ApoB mRNA editing enzyme complex
Organism: Rattus norvegicus
Source: CORUM 5.0

Subunits:
1. A1cf
2. Apobec1
3. Khsrp